Candidate Homo sapiens genes, from OCR of the figure and alias matching: TPO, IL21R, CD40, ICOS, CR1, CD28, CD80, CD86

Caption: ITP pathogenesis. ITP results from a peripheral destruction of platelets that takes place in the blood, the spleen, and the liver, together with an inappropriate bone marrow production due to an autoimmune response against megakaryocytes and insufficient TPO levels. In the blood, platelet destruction is most probably mediated by CDC: the binding of antibodies to platelet GP leads to the activation of the classical complement pathway and the formation of the MAC, leading to platelet lysis. Complement activation also leads to the deposition of C3b on platelet surface, which promotes the phagocytosis of opsonized platelets by macrophages in the spleen, mediated by the ligation of antiplatelet antibodies to FcγR and C3b to CR1. Splenic macrophages are the major antigen-presenting cells that stimulate autoreactive CD4 T cells in ITP. These autoreactive T cells contain TFH cells that interact with autoreactive B cells and induce their proliferation, their differentiation into plasma cells, and the production of antiplatelet antibodies by a mechanism dependent on IL-21 secretion and CD40/CD154 interactions. BAFF is a cytokine produced by monocytes (and polymorphonuclear cells) that participates to the stimulation and survival of B cells and plasma cells. Antiplatelet antibodies, by the recruitment of neuraminidase-1 at platelet membrane, trigger platelet desialylation. Desialylated platelets are recognized by the Ashwell-Morell receptor expressed on hepatocytes, leading to their removal from circulation and to the production of TPO, the major growth factor of megakaryocytes. In the bone marrow there is an autoimmune response against megakaryocytes that express similar GP as platelets and are thus recognized by antiplatelet antibodies and exposed to CDC and ADCP. Of note, bone marrow also represents a niche for autoreactive plasma cells. CD8 cytotoxic T cells can mediate cytotoxicity against platelets; however, due to the necessity of a close cell contact, this phenomenon probably takes place in the spleen rather than in the blood. Moreover, there is a recruitment of CTL into the bone marrow where they participate to the immune response against megakaryocytes. Overall, the autoimmune response is favored by a loss of tolerance, supported by a deficiency of Tregs in the spleen, the blood and the bone marrow. ADCC = antibody-dependent cellular cytotoxicity; ADCP = antibody-dependent cellular phagocytosis; AMR = Ashwell-Morell receptor; BAFF = B-cell activating factor; CD = cluster of differentiation; CDC = complement-dependent cytotoxicity; CMC = cytotoxic T lymphocyte-mediated cytotoxicity; cMpl = thrombopoietin receptor; CR = complement receptor; CTL = cytotoxic T cell; FcγR = Fc gamma receptor; GP = glycoprotein; ICOS = inducible T-cell costimulator; ICOS-L = ICOS ligand; IL = interleukin; ITP = immune thrombocytopenia; JAK = janus kinase; MAC = membrane attack complex; MEK = megakaryocyte; MHC = major histocompatibility complex; mRNA = messenger RNA; PD-1 = programmed cell death protein 1 (CD279); PD-L1 = programmed cell death ligand 1 (CD274); STAT = signal transducer and activator of transcription; Tc = cytotoxic T cell; TCR = T-cell receptor; TFH = T follicular helper cell; Th = helper T cell; TPO = thrombopoietin; Treg = regulatory T cell.
Paper: Immune Thrombocytopenia: Recent Advances in Pathogenesis and Treatments. Sylvain Audia, et al. Hemasphere. 2021 Jun;5(6):e574. PMC8171374, F1
Pathway figure: Immune Thrombocytopenia: Recent Advances in Pathogenesis and Treatments
